Schematic of proposed mechanism for CpG-induced enhancement of the transepithelial transport of H9N2 WIV in nasal mucosa
CpG Oligodeoxynucleotides Facilitate Delivery of Whole Inactivated H9N2 Influenza Virus via Transepithelial Dendrites of Dendritic Cells in Nasal Mucosa. Tao Qin, et al. J Virol. 2015 Jun 1;89(11):5904-5918. PMC4442437, F10

Schematic of proposed mechanism for CpG-induced enhancement of the transepithelial transport of H9N2 WIV in nasal mucosa. CpGs first entered into the ECs, activated the TLR9 signaling pathway, and strongly stimulated ECs to secrete CCL20, which recruited more DCs into the submucosal regions. The polarity distribution of CCL20 provided the possibility for TED formation. The presence of SIGN-R1 receptor on TEDs provided more possibilities for viral capture. After capture of the viruses and CpGs by TEDs, DCs gradually matured (phenotypic and functional maturation) and then quickly migrated into draining CLNs for antigen presentation. Finally, the antigen-specific immune response was initiated.

Possible Homo sapiens genes, matched automatically to the figure's text: TLR9, CD80, CD40, CCL20
